A KEGG ortholog group

Functional classification:
- KEGG Orthology (KO) > Brite Hierarchies > Protein families: signaling and cellular processes > Secretion system
- Secretion system > Type IV secretion system > Icm/Dot secretion system protein

This ortholog is defect in organelle trafficking protein DotD.
KEGG ortholog K12205
Symbol: dotD, traH

Cross-references:
- TC: 3.A.7.9.1 3.A.7.10.1
